# HTH-type transcriptional regulator SutR (sutR, b1434, UniProt P77626)

Organism: Escherichia coli K-12 MG1655
General function: transcription, DNA-templated
Specific function: Regulates the expression of 12-16 transcription units involved in various steps of sulfur utilization. Represses expression of pfkB, fliZ, cysE, ydcO and its own expression. Activates expression of ypfN. Acts by binding to SutR boxes.

## Gene Ontology
Function: regulation of transcription, DNA-templated; sequence-specific DNA binding; transcription, DNA-templated